Curated chemical-gene interactions, Comparative Toxicogenomics Database
Organism: Mus musculus

The compound affects the expression of mRNA:
- Acp5, Ctsk, Dcstamp, Nfatc1 (PMID 30394316)

The compound results in increased expression of protein:
- Acta2, Ccl2, Fn1 (PMID 29420703)

The compound results in decreased expression of protein:
- Ldlr (PMID 29499335)
- Tgfbr1 (PMID 27826032)

The compound results in decreased cleavage of protein:
- Srebf1, Srebf2 (PMID 26319416)

The compound results in decreased expression of mRNA:
- Srebf1, Srebf2 (PMID 29420703)

The compound results in increased expression of mRNA:
- Fn1 (PMID 29420703)

Interactions in context:
- the compound affects the reaction [LEP protein affects the expression of ACACA mRNA] (PMID 19716478)
- the compound affects the reaction [LEP protein affects the expression of and affects the activity of ACACA protein] (PMID 19716478)
- [Streptozocin co-treated with the compound] results in increased expression of ACTA2 protein (PMID 29420703)
- [the compound co-treated with Streptozocin] results in increased expression of ADGRE1 mRNA (PMID 29420703)
- the compound inhibits the reaction [AGT protein results in increased cleavage of SREBF1 protein] (PMID 25398788)
- the compound inhibits the reaction [AGT protein results in increased expression of COL1A1 mRNA] (PMID 25398788)
- the compound inhibits the reaction [AGT protein results in increased expression of FN1 mRNA] (PMID 25398788)
- the compound inhibits the reaction [AGT protein results in increased expression of TGFB1 mRNA] (PMID 25398788)
- the compound inhibits the reaction [AGT protein results in increased expression of TGFB1 protein] (PMID 25398788)
- the compound inhibits the reaction [AGT protein results in increased phosphorylation of SMAD3 protein] (PMID 25398788)
- the compound promotes the reaction [Streptozocin results in increased cleavage of CASP3 protein] (PMID 29420703)
- [the compound co-treated with Streptozocin] results in increased expression of CCL2 protein (PMID 29420703)
- [the compound co-treated with Streptozocin] results in increased expression of COL4A1 mRNA (PMID 29420703)
- [the compound co-treated with Streptozocin] results in increased expression of CYBB mRNA (PMID 29420703)
- [the compound co-treated with Streptozocin] results in increased expression of FN1 mRNA (PMID 29420703)
- [the compound co-treated with Streptozocin] results in increased expression of FN1 protein (PMID 29420703)
- the compound inhibits the reaction [Tamoxifen results in increased expression of HMGCR mRNA] (PMID 35944649)
- the compound inhibits the reaction [Tamoxifen results in increased expression of HMGCR protein] (PMID 35944649)
- the compound affects the reaction [INS2 protein affects the expression of SREBF1 protein] (PMID 29420703)
- the compound affects the reaction [INS2 protein affects the expression of SREBF2 protein] (PMID 29420703)
- the compound affects the reaction [LEP protein affects the expression of LDLR mRNA] (PMID 19716478)
- the compound affects the reaction [LEP protein affects the expression of MVD mRNA] (PMID 19716478)
- the compound affects the reaction [LEP protein affects the expression of SCD1 mRNA] (PMID 19716478)
- the compound affects the reaction [LEP protein affects the expression of SCD1 protein] (PMID 19716478)
- the compound inhibits the reaction [TNFSF11 protein affects the expression of NFATC1 mRNA] (PMID 30394316)
- the compound inhibits the reaction [TNFSF11 protein promotes the reaction [SREBF2 protein binds to NFATC1 promoter]] (PMID 30394316)
- the compound inhibits the reaction [TNFSF11 protein results in increased expression of NFATC1 protein] (PMID 30394316)
- SREBF1 protein affects the reaction [the compound inhibits the reaction [TNFSF11 protein affects the expression of NFATC1 mRNA]] (PMID 30394316)
- SREBF2 protein affects the reaction [the compound inhibits the reaction [TNFSF11 protein results in increased expression of NFATC1 protein]] (PMID 30394316)
- [the compound co-treated with Streptozocin] results in increased phosphorylation of SMAD3 protein (PMID 29420703)
- the compound inhibits the reaction [Streptozocin results in increased expression of SREBF1 protein] (PMID 29420703)
- the compound inhibits the reaction [Streptozocin results in increased expression of SREBF2 protein] (PMID 29420703)
- the compound inhibits the reaction [Tamoxifen results in increased expression of SREBF2 mRNA] (PMID 35944649)
- the compound inhibits the reaction [Tamoxifen results in increased expression of SREBF2 protein] (PMID 35944649)
- the compound inhibits the reaction [TNFSF11 protein results in increased cleavage of SREBF2 protein] (PMID 26319416)
- [the compound co-treated with Streptozocin] results in increased expression of TGFB1 mRNA (PMID 29420703)
- the compound inhibits the reaction [Streptozocin results in increased expression of TGFBR1 mRNA] (PMID 29420703)

Effects on cell and tissue processes:
- the compound inhibits the reaction [TNFSF11 protein results in increased bone resorption], in Tibia (PMID 26319416)
- the compound affects cellular metabolic process, in Embryo, Mammalian, Fibroblasts (PMID 27378817)
- the compound affects the reaction [LEP protein affects cholesterol biosynthetic process], in Liver (PMID 19716478)
- the compound inhibits the reaction [Hydrogen Peroxide results in increased cholesterol biosynthetic process], in Aorta, Myocytes, Smooth Muscle, Cell Line, Intracellular Space (PMID 29499335)
- the compound results in decreased cholesterol biosynthetic process, in Aorta, Myocytes, Smooth Muscle, Cell Line, Intracellular Space (PMID 29499335)
- [the compound co-treated with Streptozocin] results in increased detection of oxidative stress, in Kidney (PMID 29420703)
- the compound inhibits the reaction [[[Dexamethasone co-treated with 1-Methyl-3-isobutylxanthine co-treated with INS1 protein] results in increased fat cell differentiation] which results in increased expression of FABP4 protein], in 3T3-L1 Cells (PMID 12496288)
- the compound affects the reaction [LEP protein affects fatty acid biosynthetic process], in Serum (PMID 19716478)
- the compound affects the reaction [LEP protein affects glucose catabolic process], in Blood (PMID 19716478)
- the compound affects the reaction [LEP protein affects ketone body biosynthetic process], in Blood (PMID 19716478)
- the compound inhibits the reaction [Hydrogen Peroxide results in increased lipid biosynthetic process], in Aorta, Myocytes, Smooth Muscle, Cell Line, Intracellular Space (PMID 29499335)
- the compound affects the reaction [LEP protein affects lipid droplet formation], in Liver (PMID 19716478)
- the compound inhibits the reaction [Tamoxifen results in increased lipid import into cell], in Liver, Hepatocytes, Cell Line (PMID 35944649)
- the compound affects mitotic spindle organization, in Embryo, Mammalian, Fibroblasts (PMID 27378817)
- the compound inhibits the reaction [TNFSF11 protein results in increased osteoclast differentiation], in RAW 264.7 Cells (PMID 26319416)
- the compound inhibits the reaction [TNFSF11 protein results in increased osteoclast differentiation], in Tibia, Cancellous Bone (PMID 26319416)
- the compound inhibits the reaction [TNFSF11 protein results in increased osteoclast differentiation], in Bone Marrow, Monocytes, Cells, Cultured (PMID 30394316)
- the compound inhibits the reaction [[TNFSF11 protein results in increased osteoclast differentiation] which affects the expression of ACP5 mRNA], in Bone Marrow, Monocytes, Cells, Cultured (PMID 30394316)
- the compound inhibits the reaction [[TNFSF11 protein results in increased osteoclast differentiation] which affects the expression of CTSK mRNA], in Bone Marrow, Monocytes, Cells, Cultured (PMID 30394316)
- the compound inhibits the reaction [[TNFSF11 protein results in increased osteoclast differentiation] which affects the expression of DCSTAMP mRNA], in Bone Marrow, Monocytes, Cells, Cultured (PMID 30394316)
- the compound inhibits the reaction [[TNFSF11 protein results in increased osteoclast differentiation] which affects the expression of NFATC1 mRNA], in Bone Marrow, Monocytes, Cells, Cultured (PMID 30394316)
- the compound inhibits the reaction [[TNFSF11 protein results in increased osteoclast differentiation] which results in increased expression of ACP5 mRNA], in RAW 264.7 Cells (PMID 26319416)
- the compound inhibits the reaction [[TNFSF11 protein results in increased osteoclast differentiation] which results in increased expression of CTSK mRNA], in RAW 264.7 Cells (PMID 26319416)
- the compound inhibits the reaction [[TNFSF11 protein results in increased osteoclast differentiation] which results in increased expression of FOS mRNA], in RAW 264.7 Cells (PMID 26319416)
- the compound inhibits the reaction [[TNFSF11 protein results in increased osteoclast differentiation] which results in increased expression of NFATC1 mRNA], in RAW 264.7 Cells (PMID 26319416)
- the compound results in decreased SREBP signaling pathway, in Prostate (PMID 29335545)
- the compound affects the reaction [LEP protein affects triglyceride biosynthetic process], in Serum (PMID 19716478)
- the compound affects the reaction [LEP protein affects triglyceride biosynthetic process], in Liver (PMID 19716478)

Compound: fatostatin (MeSH C545733)
